Pathway: estrogen biosynthesis
Organism: Xenopus tropicalis (Western clawed frog) (Silurana tropicalis)

Class: Steroid biosynthesis

Member: Very-long-chain 3-oxoacyl-CoA reductase, gene hsd17b12, UniProt Q28IU1, EC 1.1.1.330, 1.1.1.62
  a very-long-chain (3R)-3-hydroxyacyl-CoA + NADP(+) = a very-long-chain 3-oxoacyl-CoA + NADPH + H(+) [RHEA:48680]
  17beta-estradiol + NAD(+) = estrone + NADH + H(+) [RHEA:24612]
  17beta-estradiol + NADP(+) = estrone + NADPH + H(+) [RHEA:24616]
  3-oxooctadecanoyl-CoA + NADPH + H(+) = (3R)-hydroxyoctadecanoyl-CoA + NADP(+) [RHEA:39151]
  (7Z,10Z,13Z,16Z)-3-oxodocosatetraenoyl-CoA + NADPH + H(+) = (3R)-hydroxy-(7Z,10Z,13Z,16Z)-docosatetraenoyl-CoA + NADP(+) [RHEA:39323]
  3-oxo-(7Z,10Z,13Z,16Z,19Z)-docosapentaenoyl-CoA + NADPH + H(+) = (3R)-hydroxy-(7Z,10Z,13Z,16Z,19Z)-docosapentaenoyl-CoA + NADP(+) [RHEA:39459]
  3-oxo-(8Z,11Z,14Z)-eicosatrienoyl-CoA + NADPH + H(+) = (3R)-hydroxy-(8Z,11Z,14Z)-eicosatrienoyl-CoA + NADP(+) [RHEA:39311]
  Location: Endoplasmic reticulum membrane; Multi-pass membrane protein
  Function: Catalyzes the second of the four reactions of the long-chain fatty acids elongation cycle. This endoplasmic reticulum-bound enzymatic process, allows the addition of two carbons to the chain of long- and very long-chain fatty acids/VLCFAs per cycle. This enzyme has a 3-ketoacyl-CoA reductase activity, reducing 3-ketoacyl-CoA to 3-hydroxyacyl-CoA, within each cycle of fatty acid elongation. Thereby, it may participate in the production of VLCFAs of different chain lengths that are involved in multiple biological processes as precursors of membrane lipids and lipid mediators. May also catalyze the transformation of estrone (E1) into estradiol (E2) and play a role in estrogen formation.
  Evidence for the pathway: by similarity
